An Activity-Based Sensing Approach to Monitor Nanomaterial-Promoted Changes in Labile Metal Pools in Living Systems
An Activity-Based Sensing
Approach to Monitor Nanomaterial-Promoted
Changes in Labile Metal Pools in Living Systems. Javier Bonet-Aleta, et al. Chem Biomed Imaging. 2026 Jan 15;4(4). PMC13126392, F1

Copper leaches from catalytic anticancer nanoparticle therapeutics and activates cellular pathways designed to control the concentrations and bioavailability of labile copper ions, providing a distinct route from the traditional mode of action followed by solid metal nanoparticles. Activity-based sensing probes for direct labile metal imaging with element and oxidation state specificity, when used in conjunction with inhibitors or promoters of specific biochemical pathways, can reveal fundamental cellular responses to treatment with copper-based nanomedicines and mechanisms of action

Candidate Homo sapiens genes, from OCR of the figure and alias matching: CYLD, TNMD, MFT2, TBATA, PARTICL
